# VanR regulon

Organism: Rhodopseudomonas palustris CGA009
Source: RegPrecise 3
Regulator type: Transcription factor
Regulation mode: repressor
Size: 3 genes in 1 operons
Method: comparative genomics reconstruction; positions are relative to the first gene's start codon

Regulated operons:
- vanA-vanR-vanB. Sites: TGTATACA at -108 (score 4.9); TGTATACA at -44 (score 4.9). Genes: vanA (RPA3619): Vanillate O-demethylase oxygenase subunit (EC 1.14.13.82); vanR (RPA3620): Transcriptional regulator for ferulate or vanillate catabolism, GntR family; vanB (RPA3621): Flavodoxin reductases (ferredoxin-NADPH reductases) family 1; Vanillate O-demethylase oxidoreductase (EC 1.14.13.-).

Biological process: Vanillate utilization
Effector: Vanillate
Regulator family: GntR/Others
Regulator locus tag: RPA3620
Regulog: VanR - Rhizobiales
